usp36 (ZFIN:ZDB-GENE-030131-5450)
Organism: Danio rerio
Type: Gene Ontology causal activity model

Annotated activities:
- usp36 acts causally upstream of or within cranial skeletal system development [PMID 28450118]